Atractylenolide II combined with InterferonG synergistically ameliorates colorectal cancer progression in vivo and in vitro by blocking the NF-kB p65/PD-L1 pathway
Atractylenolide II combined with Interferon-γ synergistically ameliorates colorectal cancer progression in vivo and in vitro by blocking the NF-kB p65/PD-L1 pathway. Yangsheng Wu, et al. J Cancer. 2024;15(13):4328-4344. PMC11212082, F9

A schematic of the effect of AT-II combined with IFN-γ on NF-kB p65/PD-L1 pathway in colorectal cancer metastasis.

Automatic matches of the figure's words to Homo sapiens gene names (unchecked): CD8A, CD8B, CD4, CD274, PDCD1, RPL17, NFKB1, ITK, SLC22A3, IFNR, IFNAR2
